Smallbone2013 - Yeast metabolic model with modular rate law (BioModels BIOMD0000000472): Glycerophospholipid metabolism
Organism: Saccharomyces cerevisiae S288C
10 reactions.
The model assigns no subsystems; reactions are grouped by the KEGG pathway of their KEGG reaction, so a group may be only a fragment of its pathway.

reaction | equation | compartment | EC | gene rule | PMID
r_0491: glycerol-3-phosphate dehydrogenase (NAD) | dihydroxyacetone phosphate + NADH <=> glycerol 3-phosphate + NAD | cell | - | - | -
r_0495: glycerol-3-phosphate/dihydroxyacetone phosphate acyltransferase | acyl-CoA + glycerol 3-phosphate <=> 1-acyl-sn-glycerol 3-phosphate + CoA | cell | - | - | -
r_0008: 1-acyl-sn-gylcerol-3-phosphate acyltransferase | 1-acyl-sn-glycerol 3-phosphate + acyl-CoA <=> CoA + phosphatidate | cell | - | - | -
r_0257: CDP-diacylglycerol synthase | CTP + phosphatidate <=> CDP-diacylglycerol + diphosphate | cell | - | - | -
r_0874: phosphatidylinositol synthase | CDP-diacylglycerol + myo-inositol <=> 1-phosphatidyl-1D-myo-inositol + CMP | cell | - | - | -
r_0880: phosphatidylserine synthase | CDP-diacylglycerol + L-serine <=> CMP + phosphatidyl-L-serine | cell | - | - | -
r_0877: phosphatidylserine decarboxylase | phosphatidyl-L-serine <=> CO2 + phosphatidylethanolamine | cell | - | - | -
r_0858: phosphatidylethanolamine methyltransferase | phosphatidylethanolamine + S-adenosyl-L-methionine <=> phosphatidyl-N-methylethanolamine + S-adenosyl-L-homocysteine | cell | - | - | -
r_0901: phospholipid methyltransferase | phosphatidyl-N-methylethanolamine + S-adenosyl-L-methionine <=> phosphatidyl-N,N-dimethylethanolamine + S-adenosyl-L-homocysteine | cell | - | - | -
r_0900: phospholipid methyltransferase | phosphatidyl-N,N-dimethylethanolamine + S-adenosyl-L-methionine <=> phosphatidylcholine + S-adenosyl-L-homocysteine | cell | - | - | -